TRIOBP
Organism: Homo sapiens
Identifier: Q9H2D6
Protein name: TRIO and F-actin-binding protein

Regulation collected from pathway and interaction resources:
PLK1 (Serine/threonine-protein kinase PLK1) activates TRIOBP [Lit-BM-17, PhosphoSite, SIGNOR, iPTMnet; PMID 22820163, 24692559]
GNAQ (Guanine nucleotide-binding protein G(q) subunit alpha) activates TRIOBP [SIGNOR; PMID 17606614]
HECTD3 (E3 ubiquitin-protein ligase HECTD3) inhibits (majority of sources) or activates TRIOBP [Lit-BM-17, SIGNOR, Wang; PMID 18194665]
Signalling regulators without a cited paper, each acts on TRIOBP: NEK2 [PhosphoSite, iPTMnet]
AR (Androgen receptor) regulates transcription of TRIOBP [HTRIdb; PMID 20610535]
Phosphorylation at Thr221 by NEK2 [PhosphoSite]
Phosphorylation at Thr447 by PLK1 [SIGNOR; PMID 22820163]
Phosphorylation at Thr457 by PLK1 [PhosphoSite]
Phosphorylation at Thr2229 by PLK1 [PhosphoSite, SIGNOR; PMID 22820163]
Binding partners, no direction known: VIM [HPRD, SPIKE; PMID 16169070, 17145710]

Intercellular roles and location: intracellular